Cis-Delta-11-acyl-CoAs (cpd36171) in ModelSEED biochemistry

formula C33H51N7O17P3RS, charge -4; SMILES */C=C\CCCCCCCCCC(=O)SCCNC(=O)CCNC(=O)[C@H](O)C(C)(C)COP(=O)([O-])OP(=O)([O-])OC[C@H]1O[C@@H](n2cnc3c(N)ncnc32)[C@H](O)[C@@H]1OP(=O)([O-])[O-]

Synonyms: (11Z)-Delta(11)-acyl-CoA(4-); a cis delta11 acyl-CoA; an (11Z)-Delta(11)-fatty acyl-CoA; an (11Z)-enoyl-CoA; trans-Delta(11)-acyl-CoA

MetaCyc Cis-Delta-11-acyl-CoAs; ChEBI 84947

Formed in:
- O2 + 2 H+ + ACYL-COA + 2 FERROCYTOCHROME-B5 <=> 2 H2O + 2 FERRICYTOCHROME-B5 + Cis-Delta-11-acyl-CoAs (rxn44582)
- O2 + 2 H+ + an 11,12-saturated fatty acyl-CoA + 2 Fe(II)-[cytochrome b5] <=> 2 H2O + Cis-Delta-11-acyl-CoAs + 2 Fe(III)-[cytochrome b5] (rxn49712)